Relations of Homo sapiens MINAR2 in Comparative Toxicogenomics Database, through Pathway Commons

MINAR2 is affected by bis(2-ethylhexyl) phthalate [PMID 31163220]; niclosamide [PMID 36318118]; permethrin [PMID 37047231].